Pathway: IMP biosynthesis via de novo pathway
Organism: Alcanivorax borkumensis (strain ATCC 700651 / DSM 11573 / NCIMB 13689 / SK2)

Class: Purine metabolism

Sub-pathway: 5-amino-1-(5-phospho-D-ribosyl)imidazole-4-carboxamide from 5-amino-1-(5-phospho-D-ribosyl)imidazole-4-carboxylate
Step 1 of 2: Phosphoribosylaminoimidazole-succinocarboxamide synthase, gene purC (ABO_0779), UniProt Q0VRH1, EC 6.3.2.6
  5-amino-1-(5-phospho-D-ribosyl)imidazole-4-carboxylate + L-aspartate + ATP = (2S)-2-[5-amino-1-(5-phospho-beta-D-ribosyl)imidazole-4-carboxamido]succinate + ADP + phosphate + 2 H(+) [RHEA:22628]
  Evidence for the pathway: by sequence model

Sub-pathway: 5-formamido-1-(5-phospho-D-ribosyl)imidazole-4-carboxamide from 5-amino-1-(5-phospho-D-ribosyl)imidazole-4-carboxamide (10-formyl THF route)
Step 1 of 1: Bifunctional purine biosynthesis protein PurH, gene purH (ABO_2015), UniProt Q0VMY5, EC 2.1.2.3, 3.5.4.10
  (6R)-10-formyltetrahydrofolate + 5-amino-1-(5-phospho-beta-D-ribosyl)imidazole-4-carboxamide = 5-formamido-1-(5-phospho-D-ribosyl)imidazole-4-carboxamide + (6S)-5,6,7,8-tetrahydrofolate [RHEA:22192]
  IMP + H2O = 5-formamido-1-(5-phospho-D-ribosyl)imidazole-4-carboxamide [RHEA:18445]
  Evidence for the pathway: by sequence model

Sub-pathway: IMP from 5-formamido-1-(5-phospho-D-ribosyl)imidazole-4-carboxamide
Step 1 of 1: Bifunctional purine biosynthesis protein PurH, gene purH (ABO_2015), UniProt Q0VMY5, EC 2.1.2.3, 3.5.4.10
  (6R)-10-formyltetrahydrofolate + 5-amino-1-(5-phospho-beta-D-ribosyl)imidazole-4-carboxamide = 5-formamido-1-(5-phospho-D-ribosyl)imidazole-4-carboxamide + (6S)-5,6,7,8-tetrahydrofolate [RHEA:22192]
  IMP + H2O = 5-formamido-1-(5-phospho-D-ribosyl)imidazole-4-carboxamide [RHEA:18445]
  Evidence for the pathway: by sequence model

Sub-pathway: N(2)-formyl-N(1)-(5-phospho-D-ribosyl)glycinamide from N(1)-(5-phospho-D-ribosyl)glycinamide (formate route)
Step 1 of 1: Formate-dependent phosphoribosylglycinamide formyltransferase, gene purT (ABO_0820), UniProt Q0VRD0, EC 6.3.1.21
  N(1)-(5-phospho-beta-D-ribosyl)glycinamide + formate + ATP => N(2)-formyl-N(1)-(5-phospho-beta-D-ribosyl)glycinamide + ADP + phosphate + H(+) [RHEA:24829]
  Evidence for the pathway: by sequence model

Sub-pathway: 5-amino-1-(5-phospho-D-ribosyl)imidazole from N(2)-formyl-N(1)-(5-phospho-D-ribosyl)glycinamide
Step 2 of 2: Phosphoribosylformylglycinamidine cyclo-ligase, gene purM (ABO_1573), UniProt Q0VP77, EC 6.3.3.1
  2-formamido-N(1)-(5-O-phospho-beta-D-ribosyl)acetamidine + ATP = 5-amino-1-(5-phospho-beta-D-ribosyl)imidazole + ADP + phosphate + H(+) [RHEA:23032]
  Location: Cytoplasm
  Evidence for the pathway: by sequence model
